A compound

[Properties]
Formula: C10H18O13P2R2(C5H8O6PR)n

Name of this compound: RNA 5'-phosphate
KEGG compound C00960

[Cross-references]
PubChem: 4211
